1D-myo-inositol (2,4) bisphosphate (cpd24659) in ModelSEED biochemistry

formula C6H10O12P2, charge -4, mass 340.0; SMILES O=P([O-])([O-])O[C@@H]1[C@@H](O)[C@@H](OP(=O)([O-])[O-])[C@@H](O)[C@H](O)[C@H]1O; InChIKey PUVHMWJJTITUGO-PTQMNWPWSA-J

Synonyms: myo-inositol (2,4) bisphosphate; D-myo-inositol (2,4) bisphosphate; I(2,4)P2; Ins(2,4)P2

MetaCyc CPD-6783

Formed in:
- H2O + 1D-myo-inositol (2,3,4) trisphosphate <=> Phosphate + 1D-myo-inositol (2,4) bisphosphate (rxn24282)
Consumed in:
- H2O + 1D-myo-inositol (2,4) bisphosphate => Phosphate + 1D-myo-inositol (2) monophosphate (rxn24283)